Organism: Zymoseptoria tritici (strain CBS 115943 / IPO323) (Speckled leaf blotch fungus) (Septoria tritici)

Member: Probable tetrahydroxynaphthalene reductase MYCGRDRAFT_87994, gene MYCGRDRAFT_87994, UniProt F9XMW6, EC 1.1.1.252
  naphthalene-1,3,6,8-tetrol + NADPH + H(+) => scytalone + NADP(+) [RHEA:21908]
  Evidence for the pathway: curator inference (PMID:28818040)
Member: Non-reducing polyketide synthase PKS1, gene PKS1, UniProt F9XMW3, EC 2.3.1.-
  6 malonyl-CoA + acetyl-CoA + 6 H(+) => naphtopyrone YWA1 + 6 CO2 + 7 CoA + H2O [RHEA:62652]
  Cofactors: pantetheine 4'-phosphate
  Evidence for the pathway: curator inference (PMID:28818040)

Pathway: melanin biosynthesis (pigment biosynthesis) in Zymoseptoria tritici (strain CBS 115943 / IPO323) (Speckled leaf blotch fungus) (Septoria tritici).
